Monocyte genes associated with the ML ratio are enriched for genes in the interferon signalling pathway
Distinct Transcriptional and Anti-Mycobacterial Profiles of Peripheral Blood Monocytes Dependent on the Ratio of Monocytes: Lymphocytes. Vivek Naranbhai, et al. EBioMedicine. 2015 Nov;2(11):1619-1626. PMC4740301, F3

Monocyte genes associated with the ML ratio are enriched for genes in the interferon signalling pathway. The intensity of association with ML ratio is denoted in shades of red (increased) or green (decreased) proportionate to the level of expression and symbols denote the type of molecule. The text beneath each symbol denotes the effect size (beta) estimate between ML ratio and gene expression.

Automatic matches of the figure's words to Homo sapiens gene names (unchecked): IFNG, JAK1, JAK2, TYK2, PIAS1, SRF, BAX, IRF9
